cobalt sulfate
Mus musculus, Comparative Toxicogenomics Database, MeSH C026305

Interactions in context:
- HIF1A protein promotes the reaction [cobalt sulfate results in increased expression of VEGFA protein] (PMID 19502547)
